Curated chemical-gene interactions, Comparative Toxicogenomics Database
Organism: Mus musculus

The compound binds to protein:
- Maob (PMID 19948168)

The compound results in increased expression of protein:
- Txn1 (PMID 16099847)

Interactions in context:
- [Clorgyline co-treated with the compound] inhibits the reaction [Norepinephrine results in increased expression of ACTA2 mRNA] (PMID 34609854)
- the compound inhibits the reaction [linsidomine results in increased expression of BAX protein] (PMID 12880480)
- the compound inhibits the reaction [linsidomine results in decreased expression of BCL2 protein] (PMID 12880480)
- the compound promotes the reaction [Hydroxyurea results in increased cleavage of CASP3 protein] (PMID 23696560)
- [Clorgyline co-treated with the compound] inhibits the reaction [Norepinephrine results in increased expression of COL1A1 mRNA] (PMID 34609854)
- [Clorgyline co-treated with the compound] inhibits the reaction [Norepinephrine results in increased expression of COL3A1 mRNA] (PMID 34609854)
- the compound inhibits the reaction [linsidomine affects the localization of CYCS protein] (PMID 12880480)
- the compound inhibits the reaction [Hydroxyurea affects the localization of GAPDH protein] (PMID 23696560)
- [the compound results in decreased activity of MAOB protein] which results in increased susceptibility to Methamphetamine (PMID 1905457)
- Zonisamide inhibits the reaction [the compound binds to MAOB protein] (PMID 19948168)
- the compound inhibits the reaction [linsidomine results in increased expression of MT1 protein] (PMID 12880480)
- the compound inhibits the reaction [linsidomine results in decreased expression of PARP1 protein] (PMID 12880480)
- [Clorgyline co-treated with the compound] inhibits the reaction [Norepinephrine results in increased phosphorylation of STAT3 protein] (PMID 34609854)
- TXN protein affects the susceptibility to the compound (PMID 16099847)

Effects on cell and tissue processes:
- [Clorgyline co-treated with the compound] inhibits the reaction [Norepinephrine results in increased fibroblast proliferation], in Heart, Fibroblasts, Cells, Cultured (PMID 34609854)
- the compound results in decreased oxidative demethylation, in Brain, Neurons (PMID 1933335)
- [the compound results in decreased oxidative demethylation] which results in decreased metabolism of Aminopyrine, in Brain, Neurons (PMID 1933335)
- the compound inhibits the reaction [1-Methyl-4-phenyl-1,2,3,6-tetrahydropyridine results in increased positive regulation of cell death], in Brain, Neurons (PMID 1933335)
- [the compound co-treated with Clorgyline] inhibits the reaction [Norepinephrine results in increased protein modification process], in Heart, Fibroblasts, Cells, Cultured (PMID 34609854)
- [Clorgyline co-treated with the compound] inhibits the reaction [[Norepinephrine affects reactive oxygen species metabolic process] which results in increased abundance of Reactive Oxygen Species], in Heart, Fibroblasts, Cells, Cultured (PMID 34609854)

Compound: Selegiline (MeSH D012642)
